Organism: Oryza sativa subsp. japonica (Rice)

Member: Lipoxygenase 7, chloroplastic, gene CM-LOX1 (Os08g0508800), UniProt P38419, EC 1.13.11.12
  (9Z,12Z)-octadecadienoate + O2 = (13S)-hydroperoxy-(9Z,11E)-octadecadienoate [RHEA:22780]
  (9Z,12Z,15Z)-octadecatrienoate + O2 = (13S)-hydroperoxy-(9Z,11E,15Z)-octadecatrienoate [RHEA:34495]
  Cofactors: Fe cation
  Location: Plastid, chloroplast
  Evidence for the pathway: by sequence model
Member: Probable lipoxygenase 8, chloroplastic, gene CM-LOX2 (Os08g0509100), UniProt Q84YK8, EC 1.13.11.12
  (9Z,12Z)-octadecadienoate + O2 = (13S)-hydroperoxy-(9Z,11E)-octadecadienoate [RHEA:22780]
  (9Z,12Z,15Z)-octadecatrienoate + O2 = (13S)-hydroperoxy-(9Z,11E,15Z)-octadecatrienoate [RHEA:34495]
  Cofactors: Fe cation
  Location: Plastid, chloroplast
  Evidence for the pathway: by sequence model
Member: Allene oxide synthase 1, chloroplastic, gene CYP74A1 (Os03g0767000), UniProt Q7Y0C8, EC 4.2.1.92
  (13S)-hydroperoxy-(9Z,11E,15Z)-octadecatrienoate => (9Z,13S,15Z)-12,13-epoxyoctadeca-9,11,15-trienoate + H2O [RHEA:25074]
  Cofactors: heme b
  Location: Plastid, chloroplast membrane
Member: Allene oxide synthase 2, gene CYP74A2 (Os03g0225900), UniProt Q7XYS3, EC 4.2.1.92
  (13S)-hydroperoxy-(9Z,11E,15Z)-octadecatrienoate => (9Z,13S,15Z)-12,13-epoxyoctadeca-9,11,15-trienoate + H2O [RHEA:25074] PMID:12596875
  Cofactors: heme b
  Function: Involved in the biosynthesis of jasmonic acid, a growth regulator that is implicated also as a signaling molecule in plant defense. Converts 13-hydroperoxylinolenic acid to 12,13-epoxylinolenic acid.
Member: Allene oxide synthase 3, gene CYP74A3 (Os02g0218700), UniProt Q6Z6L1, EC 4.2.1.92
  (13S)-hydroperoxy-(9Z,11E,15Z)-octadecatrienoate = (9Z,13S,15Z)-12,13-epoxyoctadeca-9,11,15-trienoate + H2O [RHEA:25074]
  Cofactors: heme
Member: Allene oxide synthase 4, gene CYP74A4 (Os02g0218800), UniProt Q6Z6K9, EC 4.2.1.92
  (13S)-hydroperoxy-(9Z,11E,15Z)-octadecatrienoate => (9Z,13S,15Z)-12,13-epoxyoctadeca-9,11,15-trienoate + H2O [RHEA:25074]
  Cofactors: heme b
Member: Linoleate 9S-lipoxygenase 2, gene LOX1.1 (Os03g0738600), UniProt P29250, EC 1.13.11.58
  (9Z,12Z)-octadecadienoate + O2 = (9S)-hydroperoxy-(10E,12Z)-octadecadienoate [RHEA:30291]
  Cofactors: Fe cation
  Location: Cytoplasm
  Function: Plant lipoxygenase may be involved in a number of diverse aspects of plant physiology including growth and development, pest resistance, and senescence or responses to wounding. Catalyzes the hydroperoxidation of lipids containing a cis,cis-1,4-pentadiene structure.
  Evidence for the pathway: by sequence model
Member: 12-oxophytodienoate reductase 1, gene OPR1 (Os06g0216300), UniProt Q84QK0, EC 1.3.1.42
  (1S,2S)-OPC-8 + NADP(+) => (9S,13S,15Z)-12-oxophyto-10,15-dienoate + NADPH + H(+) [RHEA:21888] PMID:12569412, PMID:17938955
  Cofactors: FMN
  Function: Probably involved in the biosynthesis or metabolism of oxylipin signaling molecules. In vitro, reduces cis(-)-12-oxophytodienoic acid (cis(-)-OPDA) and to cis(-)-OPC-8:0.
  Evidence for the pathway: experimental (PMID:12569412, PMID:17938955)
Member: 12-oxophytodienoate reductase 7, gene OPR7 (Os08g045960), UniProt Q6Z965, EC 1.3.1.42
  (9S,13S,15Z)-12-oxophyto-10,15-dienoate + NADPH + H(+) => (1S,2S)-OPC-8 + NADP(+) [RHEA:21888] PMID:17938955
  Cofactors: FMN
  Location: Peroxisome
  Function: Involved in the biosynthesis of jasmonate (JA) and perhaps in biosynthesis or metabolism of other oxylipin signaling moleclules (PubMed:17938955, PubMed:29177846). In vitro, reduces cis(+)-12-oxophytodienoic acid (cis(+)-OPDA) and cis(-)-OPDA to cis(+)-OPC-8:0 and cis(-)-OPC-8:0, respectively (PubMed:17938955). May be required for the spatial and temporal regulation of JA levels during dehiscence of anthers, promoting the stomium degeneration program (PubMed:17938955). Involved in carbohydrate transport underlying normal lodicule function during anthesis (PubMed:29177846).
  Evidence for the pathway: curator inference
Member: Probable lipoxygenase 6, gene Os03g0179900, UniProt Q8H016, EC 1.13.11.12
  (9Z,12Z)-octadecadienoate + O2 = (13S)-hydroperoxy-(9Z,11E)-octadecadienoate [RHEA:22780]
  (9Z,12Z,15Z)-octadecatrienoate + O2 = (13S)-hydroperoxy-(9Z,11E,15Z)-octadecatrienoate [RHEA:34495]
  Cofactors: Fe cation
  Evidence for the pathway: by sequence model
Member: Linoleate 9S-lipoxygenase 1, gene Os03g0699700, UniProt Q76I22, EC 1.13.11.58
  (9Z,12Z)-octadecadienoate + O2 = (9S)-hydroperoxy-(10E,12Z)-octadecadienoate [RHEA:30291]
  Cofactors: Fe cation
  Location: Cytoplasm
  Function: Plant lipoxygenase may be involved in a number of diverse aspects of plant physiology including growth and development, pest resistance, and senescence or responses to wounding. This lipoxygenase introduces molecular oxygen exclusively into the C-9 position of linoleic and linolenic.
  Evidence for the pathway: by sequence model
Member: Putative linoleate 9S-lipoxygenase 3, gene Os03g0700400, UniProt Q7G794, EC 1.13.11.58
  (9Z,12Z)-octadecadienoate + O2 = (9S)-hydroperoxy-(10E,12Z)-octadecadienoate [RHEA:30291]
  Cofactors: Fe cation
  Function: Plant lipoxygenase may be involved in a number of diverse aspects of plant physiology including growth and development, pest resistance, and senescence or responses to wounding. Catalyzes the hydroperoxidation of lipids containing a cis,cis-1,4-pentadiene structure (By similarity).
  Evidence for the pathway: by sequence model
Member: Probable linoleate 9S-lipoxygenase 4, gene Os03g0700700, UniProt Q53RB0, EC 1.13.11.58
  (9Z,12Z)-octadecadienoate + O2 = (9S)-hydroperoxy-(10E,12Z)-octadecadienoate [RHEA:30291]
  Cofactors: Fe cation
  Function: Plant lipoxygenase may be involved in a number of diverse aspects of plant physiology including growth and development, pest resistance, and senescence or responses to wounding. Catalyzes the hydroperoxidation of lipids containing a cis,cis-1,4-pentadiene structure (By similarity).
  Evidence for the pathway: by sequence model
Member: Putative lipoxygenase 5, gene Os04g0447100, UniProt Q7XV13, EC 1.13.11.12
  (9Z,12Z)-octadecadienoate + O2 = (13S)-hydroperoxy-(9Z,11E)-octadecadienoate [RHEA:22780]
  (9Z,12Z,15Z)-octadecatrienoate + O2 = (13S)-hydroperoxy-(9Z,11E,15Z)-octadecatrienoate [RHEA:34495]
  Cofactors: Fe cation
  Evidence for the pathway: by sequence model

Pathway: oxylipin biosynthesis (lipid metabolism) in Oryza sativa subsp. japonica (Rice).
